SynGO synapse annotation of Chrna7
GO-CAM causal activity model. Organism: Mus musculus.
Rationale: Literal: "At the cell surface, the immunoreaction product for the four nAChR subunits was found associated with the postsynaptic specializations of several synapses established on the soma and dendrites of the ganglionic neurons. Figures 2C (wild-type) and 2D (mdx) show two postsynaptic apparatus immunopositive for the alpha7 and beta2 subunits, respectively." Note: - With "the four nAChR subunits" the authors mean alpha3, alpha7, beta2 and beta4. - Images of immuno-EM data for alpha3 and beta4 is not included in the paper figures (data not shown). Experimental description: "Wild-type and mdx mice were anaesthetized with ether and killed by decapitation..."

Annotated activities:
1. activity of Chrna7 [PMID 12079404]
   occurs in: postsynaptic specialization membrane (part of cholinergic synapse (part of superior cervical ganglion)) [PMID 12079404]

Gene products: Chrna7